Drug: Ceperognastat (USAN)
KEGG drug D12955

Properties:
Formula: C16H22FN5O3S
Exact mass: 383.1427
Mol weight: 383.44

Efficacy:
Neurodegenerative diseases agent, o-GlcNAcase inhibitor, Tau protein aggregation inhibitor

Targets:
OGA

Classification:
Target-based classification of drugs > Enzymes > Hydrolases (EC3) > Glycosidases > OGA

Comment:
Treatment of neurodegenerative diseases and disorders, such as Alzheimer's disease

Cross-references:
CAS: 2241514-56-5
PubChem: 500141105
